ThiI-S-sulfanylcysteine (cpd28256) in ModelSEED biochemistry

formula C3H5NOR2S2, charge 0; SMILES *[NH2+][C@@H](CS[S-])C(*)=O

Synonyms: a ThiI persulfide; a [ThiI sulfur-carrier protein]-S-sulfanylcysteine; a sulfurylated sulfur-carrier protein ThiI

MetaCyc ThiI-S-sulfanylcysteine

Formed in:
- L-Cysteine + ThiI-L-cysteine <=> L-Alanine + H+ + ThiI-S-sulfanylcysteine (rxn25837, EC 2.8.1.7)
Consumed in:
- H+ + Adenylated-ThiS-Proteins + ThiI-S-sulfanylcysteine <=> AMP + Sulfur-Carrier-Proteins-ThiI + Thiocarboxyadenylated-ThiS-Proteins (rxn25838)